RHEA:80651: 2 oxidized [4Fe-4S]-[ferredoxin] + an aldehyde + H2O = 2 reduced [4Fe-4S]-[ferredoxin] + a carboxylate + 3 H(+)

Left side:
- 2 x oxidized [4Fe-4S]-[ferredoxin]: GENERIC:18797; reactive part [4Fe-4S](2+) cluster (CHEBI:33722)
- an aldehyde [aldehyde]: CHEBI:17478; formula CHOR, charge 0; SMILES *C=O
- H2O [water]: CHEBI:15377; formula H2O, charge 0; SMILES O
Right side:
- 2 x reduced [4Fe-4S]-[ferredoxin]: GENERIC:18798; reactive part [4Fe-4S](1+) cluster (CHEBI:33723)
- a carboxylate [carboxylic acid anion]: CHEBI:29067; formula CO2R, charge -1; SMILES [1*]C(=O)[O-]
- 3 x H(+) [hydron]: CHEBI:15378; formula H, charge 1; SMILES [H+]
Reaction SMILES (left to right): [SH]12[Fe]3[SH]4[Fe]1[SH]1[Fe+]2[SH]3[Fe+]41.[SH]12[Fe]3[SH]4[Fe]1[SH]1[Fe+]2[SH]3[Fe+]41.*C([H])=O.[H]O[H]>>[SH]12[Fe]3[SH]4[Fe]1[SH]1[Fe]2[SH]3[Fe+]41.[SH]12[Fe]3[SH]4[Fe]1[SH]1[Fe]2[SH]3[Fe+]41.[1*]C(=O)[O-].[H+].[H+].[H+]
Status: approved, chemically balanced.
Cross-references: MetaCyc 1.2.7.5-RXN; KEGG R13386
Comment: RHEA:80651 part of RHEA:80643
General form of 1 reaction(s):
- aminoacetaldehyde + 2 oxidized [4Fe-4S]-[ferredoxin] + H2O = 2 reduced [4Fe-4S]-[ferredoxin] + glycine + 3 H(+) (RHEA:80639)

Enzymes curated in Swiss-Prot (1 proteins, 1 organisms):
- Pyrococcus furiosus (strain ATCC 43587 / DSM 3638 / JCM 8422 / Vc1): wor5, Aliphatic sulfonate oxidoreductase, WOR-like subunit (E7FHH1; experimental; PMID:36269456)

Literature: PMID:36269456
